Hydrogen Peroxide
Anas platyrhynchos, Comparative Toxicogenomics Database, MeSH D006861

Effects on cell and tissue processes:
- Acetylcysteine inhibits the reaction [[[cadmium sulfate results in increased abundance of Cadmium] which results in increased reactive oxygen species biosynthetic process] which results in increased abundance of Hydrogen Peroxide], in Kidney Tubules, Epithelial Cells, Cells, Cultured (PMID 31419506)
- [[cadmium sulfate results in increased abundance of Cadmium] which results in increased reactive oxygen species biosynthetic process] which results in increased abundance of Hydrogen Peroxide, in Kidney Tubules, Epithelial Cells, Cells, Cultured (PMID 31419506)
